Pathway: CTP biosynthesis via de novo pathway
Organism: Xylella fastidiosa (strain Temecula1 / ATCC 700964)

Class: Pyrimidine metabolism

Sub-pathway: UDP from UMP (UMPK route)
Step 1 of 1: Uridylate kinase, gene pyrH (PD_0337), UniProt Q87EH1, EC 2.7.4.22
  UMP + ATP = UDP + ADP [RHEA:24400]
  Regulation: Inhibited by UTP.
  Location: Cytoplasm
  Function: Catalyzes the reversible phosphorylation of UMP to UDP.
  Evidence for the pathway: by sequence model

Sub-pathway: CTP from UDP
Step 2 of 2: CTP synthase, gene pyrG (PD_0541), UniProt Q87DY8, EC 6.3.4.2
  UTP + L-glutamine + ATP + H2O = CTP + L-glutamate + ADP + phosphate + 2 H(+) [RHEA:26426]
  L-glutamine + H2O = L-glutamate + NH4(+) [RHEA:15889]
  UTP + NH4(+) + ATP = CTP + ADP + phosphate + 2 H(+) [RHEA:16597]
  Regulation: Allosterically activated by GTP, when glutamine is the substrate; GTP has no effect on the reaction when ammonia is the substrate. The allosteric effector GTP functions by stabilizing the protein conformation that binds the tetrahedral intermediate(s) formed during glutamine hydrolysis. Inhibited by the product CTP, via allosteric rather than competitive inhibition.
  Function: Catalyzes the ATP-dependent amination of UTP to CTP with either L-glutamine or ammonia as the source of nitrogen. Regulates intracellular CTP levels through interactions with the four ribonucleotide triphosphates.
  Evidence for the pathway: by sequence model
